Enzyme: CLB5
Species: Saccharomyces cerevisiae
Database: iPTMnet
Note: the organism is that of the substrates

Substrates (phosphorylation sites) (9):
- SLD3 (Sld3p): S622 (PhosphoGRID); T600 (PhosphoGRID); PMID 17167415, 17167417
- ORC2 (origin recognition complex subunit 2): S16 (PhosphoGRID); S188 (PhosphoGRID); S206 (PhosphoGRID); T174 (PhosphoGRID); T24 (PhosphoGRID); T70 (PhosphoGRID); PMID 19795423, 19823750, 21289063, 17563356, 18407956, 19068484, 19779198, 20702584, 21177495
- SLD2 (Sld2p): T84 (PhosphoGRID); PMID 16619031, 17167417
- ASE1 (Ase1p): S198 (PhosphoGRID); S64 (PhosphoGRID); S707 (PhosphoGRID); S803 (PhosphoGRID); S819 (PhosphoGRID); T55 (PhosphoGRID); T675 (PhosphoGRID); PMID 17562791, 19686685
- CDC6 (AAA family ATPase CDC6): S372 (PhosphoGRID); PMID 10512865, 10734126, 11532947, 17130241, 17267692, 19779198
- ORC6 (origin recognition complex subunit 6): S106 (PhosphoGRID); S116 (PhosphoGRID); S123 (PhosphoGRID); T146 (PhosphoGRID); PMID 17287358, 21289063, 19779198, 19795423, 19823750, 15665377, 18407956, 20702584
- CDH1 (Cdh1p): S169 (PhosphoGRID); S16 (PhosphoGRID); S227 (PhosphoGRID); S239 (PhosphoGRID); S418 (PhosphoGRID); S42 (PhosphoGRID); S436 (PhosphoGRID); T12 (PhosphoGRID); T157 (PhosphoGRID); T173 (PhosphoGRID); T176 (PhosphoGRID); PMID 9831566, 19779198, 18500339, 19520826, 17563356
- ZIP1 (Zip1p): S763 (PhosphoGRID); S783 (PhosphoGRID); S828 (PhosphoGRID); S89 (PhosphoGRID); PMID 20825495
- KAR9 (Kar9p): S496 (PhosphoGRID); PMID 12600318, 16236795, 17251549, 18832349, 19779198, 19795423, 19823750
